Muscarinic acetylcholine receptor M1 (CHRM1, UniProt P11229)

Organism: Homo sapiens

Function:
The muscarinic acetylcholine receptor mediates various cellular responses, including inhibition of adenylate cyclase, breakdown of phosphoinositides and modulation of potassium channels through the action of G proteins. Primary transducing effect is Pi turnover.

Regulation:
[Muscarinic acetylcholine receptor M1:5-hydroxytryptamine receptor 2C:Gαq:Guanine nucleotide-binding protein G(I)/G(S)/G(T) subunit beta-1:Guanine nucleotide-binding protein G(T) subunit gamma-T1:Tubby protein homolog] activates (+) [Gαq:1-phosphatidylinositol 4,5-bisphosphate phosphodiesterase beta1:Tubby protein homolog:PIP2 [3H]]